# Activation-induced cytidine deaminase (gene AICDA, UniProt Q9GZX7, HMDBP11605, locus 12p13); also called Cytidine aminohydrolase

Organism: Homo sapiens
EC: 3.5.4.38
Specific function: Single-stranded DNA-specific cytidine deaminase. Involved in somatic hypermutation, gene conversion, and class-switch recombination in B-lymphocytes. Required for several crucial steps of B-cell terminal differentiation necessary for efficient antibody responses. May also play a role in the epigenetic regulation of gene expression by participating in DNA demethylation.

## Pathways
Intestinal immune network for IgA production (map04672); Primary immunodeficiency (map05340)

## Associated metabolites
Cytidine; Water; Uridine; Ammonia

## Gene Ontology
Biological process: somatic diversification of immunoglobulins; negative regulation of methylation-dependent chromatin silencing; mRNA processing; isotype switching; cellular response to lipopolysaccharide; B cell differentiation; DNA demethylation
Cellular component: nucleus; cytoplasm
Molecular function: zinc ion binding; cytidine deaminase activity; metal ion binding